Equation: alpha,alpha-trehalose 6-phosphate + H2O = D-glucose 6-phosphate + D-glucose
Participants:
- alpha,alpha-trehalose 6-phosphate [α,α-trehalose 6-phosphate(2−)]: CHEBI:58429; formula C12H21O14P, charge -2; SMILES O=P([O-])([O-])OC[C@H]1O[C@H](O[C@H]2O[C@H](CO)[C@@H](O)[C@H](O)[C@H]2O)[C@H](O)[C@@H](O)[C@@H]1O
- H2O [water]: CHEBI:15377; formula H2O, charge 0; SMILES O
- D-glucose 6-phosphate [D-glucopyranose 6-phosphate(2−)]: CHEBI:61548; formula C6H11O9P, charge -2; SMILES O=P([O-])([O-])OC[C@H]1OC(O)[C@H](O)[C@@H](O)[C@@H]1O
- D-glucose [D-glucopyranose]: CHEBI:4167; formula C6H12O6, charge 0; SMILES OC[C@H]1OC(O)[C@H](O)[C@@H](O)[C@@H]1O
Reaction SMILES (left to right): O=P([O-])([O-])OC[C@H]1O[C@H](O[C@H]2O[C@H](CO)[C@@H](O)[C@H](O)[C@H]2O)[C@H](O)[C@@H](O)[C@@H]1O.[H]O[H]>>O=P([O-])([O-])OC[C@H]1OC(O)[C@H](O)[C@@H](O)[C@@H]1O.OC[C@H]1OC(O)[C@H](O)[C@@H](O)[C@@H]1O
Status: approved, chemically balanced.

Enzymes curated in Swiss-Prot (2 proteins, 2 organisms):
- Bacillus subtilis (strain 168): treA (P39795; experimental; PMID:7651129, PMID:7751281)
- Escherichia coli (strain K12): treC (P28904; experimental; PMID:8083158)

Literature: PMID:7651129, PMID:8083158, PMID:4369400, PMID:7751281

Enzyme classification: EC 3.2.1.93, alpha,alpha-phosphotrehalase
Gene Ontology function: GO:0008788 alpha,alpha-phosphotrehalase activity
Cross-references: EcoCyc TRE6PHYDRO-RXN; MetaCyc TRE6PHYDRO-RXN; KEGG R00837
Rhea entry RHEA:23008.
